Slco1b2 mouse PMID:30955241
Organism: Mus musculus
Type: Gene Ontology causal activity model
Gene products: Cyp3a11, Slco1b2

Steps, upstream to downstream:
1. activity of Slco1b2 [mutant phenotype: PMID 30955241]
   is causally upstream of or within step 2 (gene expression) [mutant phenotype: PMID 30955241]
2. gene expression
   input: Cyp3a11 [PMID 30955241]
   occurs in: vesicle [PMID 30955241]
   liver microsomal expression
3. activity of Slco1b2 [mutant phenotype: PMID 30955241]
   is causally upstream of or within step 4 (gene expression) [mutant phenotype: PMID 30955241]
4. gene expression
   input: Cyp3a11 [PMID 30955241]
   occurs in: liver [PMID 30955241]
5. activity of Slco1b2 [mutant phenotype: PMID 30955241]
   is causally upstream of or within step 6 (xenobiotic metabolic process) [mutant phenotype: PMID 30955241]
6. xenobiotic metabolic process
   regorafenib-N-β-glucuronide, metabolite of regorafenib